Type: synthetic organic

Targets:
- selectin E (CD62E) [SELE] (antagonist; pIC50 5.8; human; PMID 33477563)
- selectin E (CD62E) [SELE] (antagonist; pKd 6.3; human; PMID 33477563)

Ligand: uproleselan